Curated chemical-gene interactions, Comparative Toxicogenomics Database
Organism: Chlorocebus sabaeus

Effects on cell and tissue processes:
- the compound results in increased positive regulation of stress granule assembly, in Kidney, Cell Line (PMID 28241074)

Compound: sodium arsenite (MeSH C017947)
